CO2-fixation metabolic pathways in autotrophic microorganisms
Autotrophic bacterial production of polyhydroxyalkanoates using carbon dioxide as a sustainable carbon source. Ganesan Sathiyanarayanan, et al. Front Bioeng Biotechnol. 2025;13(NA). PMC12174442, F4

CO2-fixation metabolic pathways in autotrophic microorganisms. (A) Calvin‒Benson‒Bassham (CBB) pathway in cyanobacteria, algae, and proteobacteria. (B) Reductive TCA pathway in proteobacteria, green sulphur bacteria and Aquificae bacteria (C) 3-Hydroxypropionate/4-hydroxybutyrate (3HP-4HB) pathway in aerobic crenarchaeota. (D) 3-Hydroxypropionate (3-HP) pathway in green non-sulphur bacteria. (E) Dicarboxylate/4-hydroxybutyrate (DC/4-HB) pathway in anaerobic crenarchaeota. (F) Wood–Ljungdahl (WL) pathway in proteobacteria, spirochetes, planctomycetes and Euruarchaeota. The solid line represents a single reaction. The dashed line represents multiple reactions. The abbreviations of the metabolites (blue colour) are as follows: 3-PG, 3-Phosphoglycerate; 1,3-BPG: 1,3-Bisphophoglycerate; GA-3P: Glyceraldehyde-3-Phosphate; R-5P: Ribulose-5-Phosphate; R-1,5BP: Ribulose-1,5-Bisphosphate; Ac-CoA: Acetyl-CoA; 3-HP, 3-Hydroxypropionic acid; Prop-CoA, Propionyl-CoA; MM-CoA: Methylmalonyl-CoA; suc-CoA, Succinyl-CoA; 4 HB-CoA, 4-hydroxybutyryl-CoA; AcAc-CoA: Acetoacetyl-CoA; (S)-Cit-Mal-CoA: Citramalyl-CoA; MC-C4-CoA, Mesancolyl-C4-CoA; MC-C1-CoA, Mesancolyl-C1-CoA; β-MM-CoA: β-Methylmalyl-CoA; PP-Pyruvate, Phosphoenolpyruvate; Suc Semi ALD, Succinate Semialdehyde; 4-HB, 4-Hydroxybutyrate; 3-HB-CoA, 3-Hydroxybutyryl-CoA; Aceto-Ac-CoA, Acetoacetyl-CoA; 5,10-ML-H4Folate, 5,10-Methenyl-H4Folate; M-CFeS protein, Methyl-corrinoid iron-sulphur protein. The abbreviations of the metabolic enzymes (red colour) are as follows: RuBisCO, ribulose-1,5-bisphosphate carboxylase/oxygenase; PGK, phosphoglycerate kinase; GAPDH, glyceraldehyde-3-phosphate dehydrogenase; PRK, phosphoribulokinase; ACLY, ATP-citrate lyase; AKGS, α-ketoglutarate synthase; ACC, acetyl-CoA carboxylase; PCC, pyruvate carboxylase; PFOR, pyruvate ferredoxin oxidoreductase; CODH, carbon monoxide dehydrogenase; MTHFR, methylenetetrahydrofolate reductase

Text mining of the figure suggests these Homo sapiens genes: ACLY, RTCA, GAPDH, MTHFR
